Target: RFWD3
Organism: Homo sapiens
Identifier: Q6PCD5
Protein name: E3 ubiquitin-protein ligase RFWD3

Regulation collected from pathway and interaction resources:
- ATR (Serine/threonine-protein kinase ATR) activates RFWD3 [SPIKE, dbPTM; PMID 17478428, 21558276, 20173098]
- ATM (Serine-protein kinase ATM) acts on RFWD3 [PhosphoSite, SPIKE, dbPTM, iPTMnet; PMID 17525332, 20173098]
- BIRC6+RPS27A complex activates RFWD3 [SIGNOR; PMID 34199813]
- BIRC6+UBA52 complex activates RFWD3 [SIGNOR; PMID 34199813]
- BIRC6+UBB complex activates RFWD3 [SIGNOR; PMID 34199813]
- BIRC6+UBC complex activates RFWD3 [SIGNOR; PMID 34199813]
- RPA1+RPA2+RPA3 complex activates RFWD3 [SPIKE; PMID 21558276]
- RPS27A+UBE2A complex activates RFWD3 [SIGNOR; PMID 34199813]
- RPS27A+UBE2B complex activates RFWD3 [SIGNOR; PMID 34199813]
- RPS27A+UBE2C complex activates RFWD3 [SIGNOR; PMID 34199813]
- RPS27A+UBE2D1 complex activates RFWD3 [SIGNOR; PMID 34199813]
- RPS27A+UBE2D2 complex activates RFWD3 [SIGNOR; PMID 34199813]
- RPS27A+UBE2D3 complex activates RFWD3 [SIGNOR; PMID 34199813]
- RPS27A+UBE2D4 complex activates RFWD3 [SIGNOR; PMID 34199813]
- RPS27A+UBE2E1 complex activates RFWD3 [SIGNOR; PMID 34199813]
- RPS27A+UBE2E2 complex activates RFWD3 [SIGNOR; PMID 34199813]
- RPS27A+UBE2E3 complex activates RFWD3 [SIGNOR; PMID 34199813]
- RPS27A+UBE2G1 complex activates RFWD3 [SIGNOR; PMID 34199813]
- RPS27A+UBE2G2 complex activates RFWD3 [SIGNOR; PMID 34199813]
- RPS27A+UBE2H complex activates RFWD3 [SIGNOR; PMID 34199813]
- RPS27A+UBE2I complex activates RFWD3 [SIGNOR; PMID 34199813]
- RPS27A+UBE2J1 complex activates RFWD3 [SIGNOR; PMID 34199813]
- RPS27A+UBE2J2 complex activates RFWD3 [SIGNOR; PMID 34199813]
- RPS27A+UBE2K complex activates RFWD3 [SIGNOR; PMID 34199813]
- RPS27A+UBE2L3 complex activates RFWD3 [SIGNOR; PMID 34199813]
- RPS27A+UBE2L5 complex activates RFWD3 [SIGNOR; PMID 34199813]
- RPS27A+UBE2L6 complex activates RFWD3 [SIGNOR; PMID 34199813]
- RPS27A+UBE2M complex activates RFWD3 [SIGNOR; PMID 34199813]
- RPS27A+UBE2N complex activates RFWD3 [SIGNOR; PMID 34199813]
- RPS27A+UBE2NL complex activates RFWD3 [SIGNOR; PMID 34199813]
- RPS27A+UBE2Q1 complex activates RFWD3 [SIGNOR; PMID 34199813]
- RPS27A+UBE2Q2 complex activates RFWD3 [SIGNOR; PMID 34199813]
- RPS27A+UBE2R2 complex activates RFWD3 [SIGNOR; PMID 34199813]
- RPS27A+UBE2S complex activates RFWD3 [SIGNOR; PMID 34199813]
- RPS27A+UBE2T complex activates RFWD3 [SIGNOR; PMID 34199813]
- RPS27A+UBE2U complex activates RFWD3 [SIGNOR; PMID 34199813]
- RPS27A+UBE2V1 complex activates RFWD3 [SIGNOR; PMID 34199813]
- RPS27A+UBE2V2 complex activates RFWD3 [SIGNOR; PMID 34199813]
- RPS27A+UBE2W complex activates RFWD3 [SIGNOR; PMID 34199813]
- RPS27A+UBE2Z complex activates RFWD3 [SIGNOR; PMID 34199813]
- UBA52+UBE2A complex activates RFWD3 [SIGNOR; PMID 34199813]
- UBA52+UBE2B complex activates RFWD3 [SIGNOR; PMID 34199813]
- UBA52+UBE2C complex activates RFWD3 [SIGNOR; PMID 34199813]
- UBA52+UBE2D1 complex activates RFWD3 [SIGNOR; PMID 34199813]
- UBA52+UBE2D2 complex activates RFWD3 [SIGNOR; PMID 34199813]
- UBA52+UBE2D3 complex activates RFWD3 [SIGNOR; PMID 34199813]
- UBA52+UBE2D4 complex activates RFWD3 [SIGNOR; PMID 34199813]
- UBA52+UBE2E1 complex activates RFWD3 [SIGNOR; PMID 34199813]
- UBA52+UBE2E2 complex activates RFWD3 [SIGNOR; PMID 34199813]
- UBA52+UBE2E3 complex activates RFWD3 [SIGNOR; PMID 34199813]
- UBA52+UBE2G1 complex activates RFWD3 [SIGNOR; PMID 34199813]
- UBA52+UBE2G2 complex activates RFWD3 [SIGNOR; PMID 34199813]
- UBA52+UBE2H complex activates RFWD3 [SIGNOR; PMID 34199813]
- UBA52+UBE2I complex activates RFWD3 [SIGNOR; PMID 34199813]
- UBA52+UBE2J1 complex activates RFWD3 [SIGNOR; PMID 34199813]
- UBA52+UBE2J2 complex activates RFWD3 [SIGNOR; PMID 34199813]
- UBA52+UBE2K complex activates RFWD3 [SIGNOR; PMID 34199813]
- UBA52+UBE2L3 complex activates RFWD3 [SIGNOR; PMID 34199813]
- UBA52+UBE2L5 complex activates RFWD3 [SIGNOR; PMID 34199813]
- UBA52+UBE2L6 complex activates RFWD3 [SIGNOR; PMID 34199813]
- UBA52+UBE2M complex activates RFWD3 [SIGNOR; PMID 34199813]
- UBA52+UBE2N complex activates RFWD3 [SIGNOR; PMID 34199813]
- UBA52+UBE2NL complex activates RFWD3 [SIGNOR; PMID 34199813]
- UBA52+UBE2Q1 complex activates RFWD3 [SIGNOR; PMID 34199813]
- UBA52+UBE2Q2 complex activates RFWD3 [SIGNOR; PMID 34199813]
- UBA52+UBE2R2 complex activates RFWD3 [SIGNOR; PMID 34199813]
- UBA52+UBE2S complex activates RFWD3 [SIGNOR; PMID 34199813]
- UBA52+UBE2T complex activates RFWD3 [SIGNOR; PMID 34199813]
- UBA52+UBE2U complex activates RFWD3 [SIGNOR; PMID 34199813]
- UBA52+UBE2V1 complex activates RFWD3 [SIGNOR; PMID 34199813]
- UBA52+UBE2V2 complex activates RFWD3 [SIGNOR; PMID 34199813]
- UBA52+UBE2W complex activates RFWD3 [SIGNOR; PMID 34199813]
- UBA52+UBE2Z complex activates RFWD3 [SIGNOR; PMID 34199813]
- UBB+UBE2A complex activates RFWD3 [SIGNOR; PMID 34199813]
- UBB+UBE2B complex activates RFWD3 [SIGNOR; PMID 34199813]
- UBB+UBE2C complex activates RFWD3 [SIGNOR; PMID 34199813]
- UBB+UBE2D1 complex activates RFWD3 [SIGNOR; PMID 34199813]
- UBB+UBE2D2 complex activates RFWD3 [SIGNOR; PMID 34199813]
- UBB+UBE2D3 complex activates RFWD3 [SIGNOR; PMID 34199813]
- UBB+UBE2D4 complex activates RFWD3 [SIGNOR; PMID 34199813]
- UBB+UBE2E1 complex activates RFWD3 [SIGNOR; PMID 34199813]
- UBB+UBE2E2 complex activates RFWD3 [SIGNOR; PMID 34199813]
- UBB+UBE2E3 complex activates RFWD3 [SIGNOR; PMID 34199813]
- UBB+UBE2G1 complex activates RFWD3 [SIGNOR; PMID 34199813]
- UBB+UBE2G2 complex activates RFWD3 [SIGNOR; PMID 34199813]
- UBB+UBE2H complex activates RFWD3 [SIGNOR; PMID 34199813]
- UBB+UBE2I complex activates RFWD3 [SIGNOR; PMID 34199813]
- UBB+UBE2J1 complex activates RFWD3 [SIGNOR; PMID 34199813]
- UBB+UBE2J2 complex activates RFWD3 [SIGNOR; PMID 34199813]
- UBB+UBE2K complex activates RFWD3 [SIGNOR; PMID 34199813]
- UBB+UBE2L3 complex activates RFWD3 [SIGNOR; PMID 34199813]
- UBB+UBE2L5 complex activates RFWD3 [SIGNOR; PMID 34199813]
- UBB+UBE2L6 complex activates RFWD3 [SIGNOR; PMID 34199813]
- UBB+UBE2M complex activates RFWD3 [SIGNOR; PMID 34199813]
- UBB+UBE2N complex activates RFWD3 [SIGNOR; PMID 34199813]
- UBB+UBE2NL complex activates RFWD3 [SIGNOR; PMID 34199813]
- UBB+UBE2Q1 complex activates RFWD3 [SIGNOR; PMID 34199813]
- UBB+UBE2Q2 complex activates RFWD3 [SIGNOR; PMID 34199813]
- UBB+UBE2R2 complex activates RFWD3 [SIGNOR; PMID 34199813]
- UBB+UBE2S complex activates RFWD3 [SIGNOR; PMID 34199813]
- UBB+UBE2T complex activates RFWD3 [SIGNOR; PMID 34199813]
- UBB+UBE2U complex activates RFWD3 [SIGNOR; PMID 34199813]
- UBB+UBE2V1 complex activates RFWD3 [SIGNOR; PMID 34199813]
- UBB+UBE2V2 complex activates RFWD3 [SIGNOR; PMID 34199813]
- UBB+UBE2W complex activates RFWD3 [SIGNOR; PMID 34199813]
- UBB+UBE2Z complex activates RFWD3 [SIGNOR; PMID 34199813]
- UBC+UBE2A complex activates RFWD3 [SIGNOR; PMID 34199813]
- UBC+UBE2B complex activates RFWD3 [SIGNOR; PMID 34199813]
- UBC+UBE2C complex activates RFWD3 [SIGNOR; PMID 34199813]
- UBC+UBE2D1 complex activates RFWD3 [SIGNOR; PMID 34199813]
- UBC+UBE2D2 complex activates RFWD3 [SIGNOR; PMID 34199813]
- UBC+UBE2D3 complex activates RFWD3 [SIGNOR; PMID 34199813]
- UBC+UBE2D4 complex activates RFWD3 [SIGNOR; PMID 34199813]
- UBC+UBE2E1 complex activates RFWD3 [SIGNOR; PMID 34199813]
- UBC+UBE2E2 complex activates RFWD3 [SIGNOR; PMID 34199813]
- UBC+UBE2E3 complex activates RFWD3 [SIGNOR; PMID 34199813]
- UBC+UBE2G1 complex activates RFWD3 [SIGNOR; PMID 34199813]
- UBC+UBE2G2 complex activates RFWD3 [SIGNOR; PMID 34199813]
- UBC+UBE2H complex activates RFWD3 [SIGNOR; PMID 34199813]
- UBC+UBE2I complex activates RFWD3 [SIGNOR; PMID 34199813]
- UBC+UBE2J1 complex activates RFWD3 [SIGNOR; PMID 34199813]
- UBC+UBE2J2 complex activates RFWD3 [SIGNOR; PMID 34199813]
- UBC+UBE2K complex activates RFWD3 [SIGNOR; PMID 34199813]
- UBC+UBE2L3 complex activates RFWD3 [SIGNOR; PMID 34199813]
- UBC+UBE2L5 complex activates RFWD3 [SIGNOR; PMID 34199813]
- UBC+UBE2L6 complex activates RFWD3 [SIGNOR; PMID 34199813]
- UBC+UBE2M complex activates RFWD3 [SIGNOR; PMID 34199813]
- UBC+UBE2N complex activates RFWD3 [SIGNOR; PMID 34199813]
- UBC+UBE2NL complex activates RFWD3 [SIGNOR; PMID 34199813]
- UBC+UBE2Q1 complex activates RFWD3 [SIGNOR; PMID 34199813]
- UBC+UBE2Q2 complex activates RFWD3 [SIGNOR; PMID 34199813]
- UBC+UBE2R2 complex activates RFWD3 [SIGNOR; PMID 34199813]
- UBC+UBE2S complex activates RFWD3 [SIGNOR; PMID 34199813]
- UBC+UBE2T complex activates RFWD3 [SIGNOR; PMID 34199813]
- UBC+UBE2U complex activates RFWD3 [SIGNOR; PMID 34199813]
- UBC+UBE2V1 complex activates RFWD3 [SIGNOR; PMID 34199813]
- UBC+UBE2V2 complex activates RFWD3 [SIGNOR; PMID 34199813]
- UBC+UBE2W complex activates RFWD3 [SIGNOR; PMID 34199813]
- UBC+UBE2Z complex activates RFWD3 [SIGNOR; PMID 34199813]
- AR (Androgen receptor) regulates transcription of RFWD3 [HTRIdb; PMID 20610535]
- FOXP3 (Forkhead box protein P3) regulates transcription of RFWD3 [HTRIdb; PMID 20554955]
- Phosphorylation at Ser46 by ATR [PhosphoSite, dbPTM; PMID 20173098]; ATM [PhosphoSite, dbPTM; PMID 20173098]
- Phosphorylation at Ser63 by ATR [PhosphoSite, dbPTM; PMID 20173098]; ATM [PhosphoSite, dbPTM; PMID 20173098]
- Binding partners, no direction known: UBE2D1 [Lit-BM-17, SPIKE; PMID 19549727, 19690564]; UBE2D2 [Lit-BM-17, SPIKE; PMID 19549727, 19690564]; UBE2D3 [Lit-BM-17, SPIKE; PMID 19549727, 19690564]; UBE2D4 [Lit-BM-17, SPIKE; PMID 19549727, 19690564]; UBE2N [HINT, Lit-BM-17; PMID 25260751, 19549727]

Intercellular roles and location: intracellular